Dcpp3
Organism: Mus musculus

Receptors in cell-cell communication lists:
- Cxcr4 (C-X-C chemokine receptor type 4): listed by Baccin 2020; other ligand; curators' verdict: not expressed
- Tlr2 (Toll-like receptor 2): listed by Baccin 2020; other ligand; curators' verdict: not expressed
- Tlr4 (Toll-like receptor 4): listed by Baccin 2020; other ligand; curators' verdict: not expressed
- Tlr5 (Toll-like receptor 5): listed by Baccin 2020; other ligand; curators' verdict: not expressed
- Tlr6 (Toll-like receptor 6): listed by Baccin 2020; other ligand; curators' verdict: not expressed